indoleacetic acid
Rattus norvegicus, Comparative Toxicogenomics Database, MeSH C030737

Indoleacetic acid results in increased expression of mRNA:
- Col3a1, Myh7, Nfkb1, Nppa, Nppb (PMID 38555004)

Indoleacetic acid results in decreased expression of protein:
- Cat (PMID 38555004)

Indoleacetic acid results in increased expression of protein:
- Tnni3 (PMID 38555004)

Effects on cell and tissue processes:
- [daidzein affects amino acid metabolic process] which results in decreased abundance of indoleacetic acid, in Plasma (PMID 39954026)
- [Genistein affects amino acid metabolic process] which results in decreased abundance of indoleacetic acid, in Plasma (PMID 39954026)
- indoleacetic acid results in increased detection of oxidative stress, in Heart (PMID 38555004)
- [indoleacetic acid results in increased detection of oxidative stress] which results in increased abundance of Malondialdehyde, in Heart (PMID 38555004)
- indoleacetic acid results in increased leukocyte migration involved in inflammatory response, in Heart (PMID 38555004)
- indoleacetic acid results in increased leukocyte migration involved in inflammatory response, in Liver (PMID 38555004)
- [Plant Extracts affects metabolic process] which results in increased abundance of indoleacetic acid, in Serum (PMID 34089294)
- indoleacetic acid results in increased necrotic cell death, in Liver (PMID 38555004)
